NAD(+) biosynthesis in Rippkaea orientalis (strain PCC 8801 / RF-1) (Cyanothece sp. (strain PCC 8801))

Class: Cofactor biosynthesis

Sub-pathway: quinolinate from iminoaspartate
Step 1 of 1: Quinolinate synthase, gene nadA (PCC8801_0787), UniProt B7JYJ9, EC 2.5.1.72
  iminosuccinate + dihydroxyacetone phosphate => quinolinate + phosphate + 2 H2O + H(+) [RHEA:25888]
  Cofactors: [4Fe-4S] cluster
  Location: Cytoplasm
  Evidence for the pathway: by sequence model
